Zuclopenthixol H1-Antihistamine Immune Response Action Pathway (SMP0175153, PW176840)

Organism: Homo sapiens
Category: Metabolite Pathway / Drug Action

Description:
Zuclopenthixol is a weak H1-antihistamine. H1-antihistamines interfere with the agonist action of histamine at the H1 receptor and are administered to attenuate inflammatory process in order to treat conditions such as allergic rhinitis, allergic conjunctivitis, and urticaria. H1-antihistamines act on H1 receptors in T-cells to inhibit the immune response, in blood vessels to constrict dilated blood vessels, and in smooth muscles of lungs and intestines to relax those muscles. H1-antihistamines interfere with the agonist action of histamine at the H1 receptor and are administered to attenuate inflammatory process in order to treat conditions such as allergic rhinitis, allergic conjunctivitis, and urticaria. Reducing the activity of the NF-κB immune response transcription factor through the phospholipase C and the phosphatidylinositol (PIP2) signalling pathways also decreases antigen presentation and the expression of pro-inflammatory cytokines, cell adhesion molecules, and chemotactic factors. Furthermore, lowering calcium ion concentration leads to increased mast cell stability which reduces further histamine release. First-generation antihistamines readily cross the blood-brain barrier and cause sedation and other adverse central nervous system (CNS) effects (e.g. nervousness and insomnia). Second-generation antihistamines are more selective for H1-receptors of the peripheral nervous system (PNS) and do not cross the blood-brain barrier. Consequently, these newer drugs elicit fewer adverse drug reactions.

Proteins:
Nuclear factor NF-kappa-B p105 subunit (NFKB1, P19838); Inositol 1,4,5-trisphosphate receptor type 1 (ITPR1, Q14643); Protein kinase C alpha type (PRKCA, P17252); Voltage-dependent P/Q-type calcium channel subunit alpha-1A (CACNA1A, O00555); Voltage-dependent L-type calcium channel subunit beta-1 (CACNB1, Q02641); Voltage-dependent calcium channel subunit alpha-2/delta-2 (CACNA2D2, Q9NY47); Histamine H1 receptor (HRH1, P35367); Phospholipase

Genes in the diagram:
PRKCB, GNAQ, PLCB1

Compounds and other labels in the diagram:
Antigen; Calcium; diacylglycerol; Histamine; Inhibition; Inositol 1,4,5-trisphosphate; Phosphatidylinositol 4,5-bisphosphate; Protein; Zuclopenthixol

References:
PMID 22035879, PMID 7913608, PMID 2174351, PMID 31869110, PMID 11118617, PMID 10760467, PMID 9628581, PMID 7945203, PMID 7852357, PMID 7500840, PMID 11176968, PMID 10049321, PMID 8898206, PMID 1385409, PMID 1309651, PMID 7916667, PMID 9880589, PMID 10766861, PMID 10762351